Thromboxane-A synthase (gene TBXAS1, UniProt P24557, HMDBP01583, locus 7q34-q35); also called Cytochrome P450 5A1, TXA synthase, TXS

Organism: Homo sapiens
EC: 5.3.99.5, 4.2.1.152
Location: Membrane; Multi-pass membrane protein
General function: Involved in monooxygenase activity
Domains: p450 (PF00067)

Reactions:
(5Z,13E)-(15S)-9-alpha,11-alpha-epidioxy-15-hydroxyprosta-5,13-dienoate = (5Z,13E)-(15S)-9-alpha,11-alpha-epoxy-15-hydroxythromboxa-5,13-dienoate (experimental data)
Prostaglandin H2 = Thromboxane A2 (experimental data; R02268)

Associated metabolites:
Heme; Prostaglandin H2; Thromboxane A2; Thromboxane; Ridogrel (PMID 11270983, 11856082, 8313547, 8376914, 10848666, 10592235)

Pathways:
Acetaminophen  Action Pathway (SMP00710); Acetylsalicylic Acid Action Pathway (SMP00083); Antipyrine Action Pathway (SMP00692); Antrafenine Action Pathway (SMP00693); Arachidonic Acid Metabolism (SMP00075); Arachidonic acid metabolism (map00590); Bromfenac Action Pathway (SMP00102); Carprofen Action Pathway (SMP00694); Celecoxib Action Pathway (SMP00096); Diclofenac Action Pathway (SMP00093); Diflunisal Action Pathway (SMP00289); Etodolac Action Pathway (SMP00084); Etoricoxib Action Pathway (SMP00695); Fenoprofen Action Pathway (SMP00696); Flurbiprofen Action Pathway (SMP00697); Ibuprofen Action Pathway (SMP00086); Indomethacin Action Pathway (SMP00104); Ketoprofen Action Pathway (SMP00085); Ketorolac Action Pathway (SMP00098); Leukotriene C4 Synthesis Deficiency (SMP00353); Lornoxicam Action Pathway (SMP00700); Lumiracoxib Action Pathway (SMP00699); Magnesium salicylate Action Pathway (SMP00698); Mefenamic Acid Action Pathway (SMP00109); Meloxicam Action Pathway (SMP00106); Nabumetone Action Pathway (SMP00114); Naproxen Action Pathway (SMP00120); Nepafenac Action Pathway (SMP00702); Oxaprozin Action Pathway (SMP00113); Phenylbutazone Action Pathway (SMP00701); Piroxicam Action Pathway (SMP00077); Rofecoxib Action Pathway (SMP00087); Salicylate-sodium Action Pathway (SMP00708); Salicylic Acid Action Pathway (SMP00709); Salsalate Action Pathway (SMP00707); Sulindac Action Pathway (SMP00094); Suprofen Action Pathway (SMP00101); Tenoxicam Action Pathway (SMP00706); Tiaprofenic Acid Action Pathway (SMP00705); Tolmetin Action Pathway (SMP00704); Trisalicylate-choline Action Pathway (SMP00703); Valdecoxib Action Pathway (SMP00116)

Gene Ontology:
Biological process: prostaglandin biosynthetic process; xenobiotic metabolic process; icosanoid metabolic process
Cellular component: endoplasmic reticulum membrane; integral to membrane
Function: cation binding; oxidoreductase activity; transition metal ion binding; electron carrier activity; iron ion binding; monooxygenase activity; heme binding; catalytic activity; binding; metal ion binding; ion binding
Molecular function: thromboxane-A synthase activity; oxidoreductase activity, acting on paired donors, with incorporation or reduction of molecular oxygen; heme binding; monooxygenase activity; electron carrier activity; iron ion binding
Process: oxidation reduction; metabolic process

References:
PMID 15489334, PMID 16959974, PMID 10391209, PMID 10391210, PMID 12721789, PMID 1714723, PMID 1730669, PMID 7925341, PMID 11465543, PMID 2043115, PMID 2195994, PMID 8366093, PMID 6101498, PMID 18264100